RHEA:76467: tetracenomycin A2 monooxygenase-diooxygenase

Enzyme classification: EC 1.14.13.200, tetracenomycin A2 monooxygenase-diooxygenase
Equation: tetracenomycin B2 + 2 NADPH + 2 O2 + 2 H(+) = 8-demethyltetracenomycin C + 2 NADP(+) + H2O
Left side:
- tetracenomycin B2: CHEBI:32199; formula C22H16O8, charge 0; SMILES COC(=O)c1c(O)cc2cc3c(c(O)c2c1C)C(=O)c1c(O)cc(OC)cc1C3=O
- 2 x NADPH [NADPH(4−)]: CHEBI:57783; formula C21H26N7O17P3, charge -4; SMILES NC(=O)C1=CN([C@@H]2O[C@H](COP(=O)([O-])OP(=O)([O-])OC[C@H]3O[C@@H](n4cnc5c(N)ncnc54)[C@H](OP(=O)([O-])[O-])[C@@H]3O)[C@@H](O)[C@H]2O)C=CC1
- 2 x O2 [dioxygen]: CHEBI:15379; formula O2, charge 0; SMILES O=O
- 2 x H(+) [hydron]: CHEBI:15378; formula H, charge 1; SMILES [H+]
Right side:
- 8-demethyltetracenomycin C: CHEBI:31144; formula C22H18O11, charge 0; SMILES COC(=O)c1c(O)cc2cc3c(c(O)c2c1C)C(=O)[C@]1(O)C(=O)C=C(OC)[C@@H](O)[C@]1(O)C3=O
- H2O [water]: CHEBI:15377; formula H2O, charge 0; SMILES O
- 2 x NADP(+) [NADP(3−)]: CHEBI:58349; formula C21H25N7O17P3, charge -3; SMILES NC(=O)c1ccc[n+]([C@@H]2O[C@H](COP(=O)([O-])OP(=O)([O-])OC[C@H]3O[C@@H](n4cnc5c(N)ncnc54)[C@H](OP(=O)([O-])[O-])[C@@H]3O)[C@@H](O)[C@H]2O)c1
Reaction SMILES (left to right): COC(=O)C1=C(C)C2=C(O)/C3=C(/C=C/2C=C1O)C(=O)C1=C(C3=O)\C(O)=C/C(OC)=C\1.NC(=O)C1=CN([C@@H]2O[C@H](COP(=O)([O-])OP(=O)([O-])OC[C@H]3O[C@@H](N4C=NC5=C4N=CN=C5N)[C@H](OP(=O)([O-])[O-])[C@@H]3O)[C@@H](O)[C@H]2O)C=CC1.NC(=O)C1=CN([C@@H]2O[C@H](COP(=O)([O-])OP(=O)([O-])OC[C@H]3O[C@@H](N4C=NC5=C4N=CN=C5N)[C@H](OP(=O)([O-])[O-])[C@@H]3O)[C@@H](O)[C@H]2O)C=CC1.O=O.O=O.[H+].[H+]>>COC(=O)C1=C(C)C2=C(O)\C3=C(\C=C/2C=C1O)C(=O)[C@@]1(O)[C@H](O)C(OC)=CC(=O)[C@@]1(O)C3=O.NC(=O)C1=CC=C[N+]([C@@H]2O[C@H](COP(=O)([O-])OP(=O)([O-])OC[C@H]3O[C@@H](N4C=NC5=C4N=CN=C5N)[C@H](OP(=O)([O-])[O-])[C@@H]3O)[C@@H](O)[C@H]2O)=C1.NC(=O)C1=CC=C[N+]([C@@H]2O[C@H](COP(=O)([O-])OP(=O)([O-])OC[C@H]3O[C@@H](N4C=NC5=C4N=CN=C5N)[C@H](OP(=O)([O-])[O-])[C@@H]3O)[C@@H](O)[C@H]2O)=C1.[H]O[H]
Status: approved, chemically balanced.
Cross-references: MetaCyc RXN-15407; KEGG R10954

Enzymes curated in Swiss-Prot (1 proteins, 1 organisms):
- Streptomyces olivaceus: elmG, Tetracenomycin B2 monooxygenase-dioxygenase (Q9L4Y1; physiological direction left-to-right; curator inference; PMID:11009387, PMID:11325225)

Literature: PMID:11325225, PMID:11009387
